Organism: Oryza sativa

Steps in order:

1. 2-dehydropantolactone reductase (A-specific)
NADPH + 2-oxopantoyl lactone + H+ → NADP+ + pantoyl lactone
Takes place in: cytosol
2-oxopantoyl lactone is converted into pantoyl lactone by enzymatic activity of an unknown gene product.
Where:
  2-oxopantoyl lactone = 2-dehydropantolactone
  pantoyl lactone = (R)-pantolactone
Next: step 2

2. pantoyl lactone+beta-alanine->pantothenate
pantoyl lactone + b-Ala → PanK
Takes place in: cytosol
Enzyme or catalyst: pantoate--beta-alanine ligase (LOC_OS03G63490.1) (PANC), pantoate-beta-alanine ligase activity (EC 6.3.2.1)
Pantoyl lactone is combined with Beta-alanine by Pantoate--beta-alanine ligase to create pantothenate.
Where:
  b-Ala = beta-alanine zwitterion
  PanK = (R)-pantothenate
Leads on, in another pathway, to: Pantothenate kinase

Genes (1): PANC

Pathway: Pantothenate biosynthesis III
Plant Reactome R-OSA-1119568; GO: pantothenate biosynthetic process (GO:0015940)

Parent pathway: Cofactor biosyntheses

pantothenate biosynthesis III
Developed by Gramene.org